15-Demethylaclacinomycin T
KEGG compound C20689

## Properties
* Formula: C29H33NO10
* Exact mass: 555.2104
* Mol weight: 555.573

## Reactions
* Aclacinomycin T + H2O <=> 15-Demethylaclacinomycin T + Methanol (R10545, EC 3.1.1.95)

## Pathways
* Biosynthesis of type II polyketide products (map01057)
* Biosynthesis of secondary metabolites (map01110)

## Cross-references
* PubChem: 172232409
